Automatic matches of the figure's words to Homo sapiens gene names (unchecked): AGO2, TUT7, TUT4

Caption: Models for pre-miRNA uridylation by TUT7 Pre-miRNA uridylation by TUT7/4/2 in microRNA biogenesis pathway. (1) In embryonic cells and certain cancer cells, Lin28 recruits TUT4 (and TUT7, to a lesser extent) to pre-let-7 for oligo-uridylation. This reaction is processive. Oligo-uridylated pre-let-7 cannot be processed to mature miRNA and is instead degraded by Dis3l2. (2) Group II pre-miRNA with a 1-nt 3′ overhang is mono-uridylated by TUT7/4/2, which creates an optimal end structure for Dicer-mediated processing. TUT7 plays a major role in HeLa cells but TUT4/2 also contribute to mono-uridylation. The reaction is distributive, and the interaction between TUT and pre-let-7 is infrequent. (3) Trimmed pre-miRNAs are uridylated by TUT7 and TUT4, which promote their degradation. TUT2 seems to be less active than TUT7/4. As the interaction between enzyme and substrate is frequent, multiple cycles of distributive uridylation result in oligo-uridylation. Cis-acting elements of pre-let-7a-1 for mono-uridylation by TUT7. The overhang and the terminal loop are recognized by the C-terminal half of TUT7. Model of interaction between TUT7 and its RNA substrates. For 3′ trimmed pre-miRNAs, binding rate to TUT7 increased, resulting in enhanced uridylation activity.
Paper: TUT7 controls the fate of precursor microRNAs by using three different uridylation mechanisms. Boseon Kim, et al. EMBO J. 2015 Jul 2;34(13):1801-1815. PMC4516432, Figure 5
Pathway figure: Models for pre-miRNA uridylation by TUT7  Pre-miRNA uridylation by TUT7/4/2 in microRNA biogenesis pathway
